Complex: NCOA7-PPARG complex
Species: Homo sapiens
Database: CORUM
Description: Formation of the NCOA7-PPARG complex is enhanced by the ligand rosiglitazone (BRL).
Synonyms: ERAP140-PPARG complex
Functions: nucleus; cellular response to hormone stimulus; positive regulation of DNA-templated transcription
Drugs: Using luciferase reporter gene experiments in HepG2 cells, it was shown that rosiglitazone (BRL) increases the activity of the NCOA7-PPARG complex (PMID: 11971969).
Cell line: in vitro
Purification: two hybrid; luminiscence technology
Reference: PMID 11971969

Subunits (2):
- NCOA7 (nuclear receptor coactivator 7): Nuclear receptor coactivator 7
- PPARG (peroxisome proliferator activated receptor gamma): Peroxisome proliferator-activated receptor gamma
